MNXR165212: reaction in the MetaNetX namespace

Reaction: octyl acetate + NADP(+) + H2O = H(+) + O2 + NADPH + decan-2-one
Mass and charge balanced.
Compounds:
- octyl acetate (MNXM100604; chebi:87495), C10H20O2, charge 0, SMILES CCCCCCCCOC(C)=O
- NADP(+) (MNXM5; chebi:58349), C21H25N7O17P3, charge -3, SMILES NC(=O)C1=CC=C[N+]([C@@H]2O[C@H](COP(=O)([O-])OP(=O)([O-])OC[C@H]3O[C@@H](N4C=NC5=C4N=CN=C5N)[C@H](OP(=O)([O-])[O-])[C@@H]3O)[C@@H](O)[C@H]2O)=C1
- H2O (WATER; mnx:WATER), H2O, charge 0, SMILES [H]O[H]
- H(+) (MNXM1; mnx:PROTON), H, charge 1, SMILES [H+]
- O2 (MNXM735438; chebi:15379), O2, charge 0, SMILES O=O
- NADPH (MNXM738702; chebi:57783), C21H26N7O17P3, charge -4, SMILES NC(=O)C1=CN([C@@H]2O[C@H](COP(=O)([O-])OP(=O)([O-])OC[C@H]3O[C@@H](N4C=NC5=C4N=CN=C5N)[C@H](OP(=O)([O-])[O-])[C@@H]3O)[C@@H](O)[C@H]2O)C=CC1
- decan-2-one (MNXM99477; chebi:77929), C10H20O, charge 0, SMILES CCCCCCCCC(C)=O
EC numbers: 1.14.13.M76

The same reaction in each source database:
- MetaCyc RXN-21013: decan-2-one + NADPH + H+ + dioxygen => octyl acetate + NADP+ + H2O
